ATG42
Saccharomyces cerevisiae S288C, Gene Ontology annotations (SGD)

Regulator gene: S000000343, carboxypeptidase C

Targets (2):
- PRB1 (S000000786), proteinase B: target of serine-type carboxypeptidase activity, genetic interaction, during or as part of cellular response to nitrogen starvation, PMID 29514932
- APE1 (S000001586), metalloaminopeptidase APE1: target of serine-type carboxypeptidase activity, genetic interaction, during or as part of cellular response to nitrogen starvation, PMID 29514932
